MNXR194309: reaction in the MetaNetX namespace

Reaction: 3-(methylsulfanyl)propanoyl-CoA (MNXM10065) + butan-1-ol (MNXM3230) = butyl 3-(methylsulfanyl)propanoate (MNXM1119303) + CoA (MNXM727276)
Mass and charge balanced.

The same reaction in each source database:
- Rhea 64676: 3-(methylsulfanyl)propanoyl-CoA + butan-1-ol = butyl 3-(methylsulfanyl)propanoate + CoA
